Text mining of the figure suggests these Homo sapiens genes: WARS1, CDKN1A, SLC12A9, AGTR1, SLC3A1, HBHR, CHEK1

Caption: Hypothetical model of b-dependent G2 enlargement during dikaryon cell cycle. The b heterodimer activates a transcriptional cascade, which includes the Rbf1 regulator, resulting in the activation of the Atr1-Chk1 cascade. Chk1 inhibits the Cdc25 phosphatase resulting in a delay in G2/M transition, providing the expected enlargement of G2 phase required for the formation of clamp-like structures as well as the associated nuclear movements. During this enlarged G2 phase, the transcriptional activity of Rbf1 also generates the accumulation of two regulators: the Clp1 protein, which inhibits the b heterodimer; and the Ukb1 kinase, that is proposed to inhibit Chk1. Once these two regulators reach a threshold, the pathway is downregulated at transcriptional level (by Clp1-mediated inhibition of b heterodimer) as well as at the level of the signal cascade (by the Ukb1-mediated inhibition of Chk1), enabling the transition from G2 to M phase.
Paper: Dikaryotic cell cycle in the phytopathogenic fungus Ustilago maydis is controlled by the DNA damage response cascade. Jose Pérez-Martín, et al. Plant Signal Behav. 2011 Oct;6(10):1574-1577. PMC3256387, F1
Pathway figure: Hypothetical model of b-dependent G2 enlargement during dikaryon cell cycle
